Proposed mechanism of reorganization
Myo-Cortical Crossed Feedback Reorganizes Primate Motor Cortex Output. Timothy H. Lucas, et al. J Neurosci. 2013 Mar 20;33(12):5261-5274. PMC3684433, F11

Proposed mechanism of reorganization. a, ICMS testing defines baseline responses. b, Nstim ADC evokes postsynaptic depolarization synchronized to presynaptic inputs from Nrec horizontal connections normally activity during movement (dashed red arrow). c, Following conditioning, ICMS at Nrec activates strengthened pathways to produce responses that incorporate Nstim projections. Similar mechanisms could occur at other sites of convergence. d, Putative convergent sites for synaptic strengthening. The projections of separate motor cortex populations are illustrated in a hypothetical conditioning experiment pairing anatomical agonists FCR and FDP. A stimulating microwire terminates in the proximity of Nstim. ADC strengthens synapses shown in red (“x”) that mediate connections from Nrec during volitional movements. A proportion of the population is activated directly by focal current injection (yellow region). Subcortical and spinal sites of convergence are illustrated by red boutons (y and z). e, Corticomuscle loop. A schematic of the minimal corticomuscle pathways (left) and response patterns of involved neurons (right). CM cells have the most direct, monosynaptic connections on spinal motoneurons (MN), although polysynaptic linkages via other corticospinal cells exist. The afferent pathway begins with Ia afferents whose somas are located in the DRG. The predominant response type of these cell populations recorded during a ramp-and-hold wrist movement is shown at right (Adapted from ). Additional inputs to the CM cell, including central cells driving the CM cell, are represented by the pre-CM cell.
